Pathway: L-leucine biosynthesis
Organism: Kluyveromyces marxianus (Yeast) (Candida kefyr)

Class: Amino-acid biosynthesis

Sub-pathway: L-leucine from 3-methyl-2-oxobutanoate
Step 3 of 4: 3-isopropylmalate dehydrogenase, gene LEU2, UniProt P41766, EC 1.1.1.85
  (2R,3S)-3-isopropylmalate + NAD(+) = 4-methyl-2-oxopentanoate + CO2 + NADH [RHEA:32271]
  Cofactors: Mg(2+), Mn(2+)
  Location: Cytoplasm
  Function: Catalyzes the oxidation of 3-carboxy-2-hydroxy-4-methylpentanoate (3-isopropylmalate) to 3-carboxy-4-methyl-2-oxopentanoate. The product decarboxylates to 4-methyl-2 oxopentanoate.
